EC 2.4.1.262: soyasapogenol glucuronosyltransferase

Class: Transferases (EC 2.-.-.-) > Glycosyltransferases (EC 2.4.-.-) > Hexosyltransferases (EC 2.4.1.-)
Reaction catalysed:
- soyasapogenol B + UDP-alpha-D-glucuronate = soyasapogenol B 3-O-beta-D-glucuronate + UDP + H(+)
Rhea reactions: soyasapogenol B + UDP-alpha-D-glucuronate = soyasapogenol B 3-O-beta-D-glucuronate + UDP + H(+) (RHEA:31475); soyasapogenol A + UDP-alpha-D-glucuronate = soyasapogenol A 3-O-beta-D-glucuronate + UDP + H(+) (RHEA:31479); soyasapogenol E + UDP-alpha-D-glucuronate = soyasapogenol E 3-O-beta-D-glucuronate + UDP + H(+) (RHEA:31483)
Comments:
- Also acts on soysapogenol A and E.
